Reaction: 1,2,3-trihydroxybenzene:oxygen 1,2-oxidoreductase (decyclizing)
KEGG reaction R03246

[Equation]
1,2,3-Trihydroxybenzene + Oxygen <=> gamma-Oxalocrotonate

[Compounds]
Oxygen (C00007, O2)
1,2,3-Trihydroxybenzene (C01108, C6H6O3)
gamma-Oxalocrotonate (C03453, C6H6O5)

[Substrate-product pairs]
1,2,3-Trihydroxybenzene / gamma-Oxalocrotonate (RC00889)

[Enzymes]
pyrogallol 1,2-oxygenase (EC 1.13.11.35)

[Cross-references]
RHEA: 19676
